Organism: Lactobacillus helveticus DPC 4571
Source: RegPrecise 3
Regulator type: Transcription factor
Regulation mode: repressor
Size: 2 genes in 2 operons
Method: comparative genomics reconstruction; positions are relative to the first gene's start codon

Regulated operons:
Operon ackA
  Site: TTGTGAAAAATATAACTA at -38 (score 5.5)
  ackA (lhv_0497): Acetate kinase (EC 2.7.2.1)
Operon ldh
  Site: TTGTTAAAATTATCACTA at -39 (score 5.4)
  ldh (lhv_0289): L-lactate dehydrogenase (EC 1.1.1.27)

Regulon: Rex regulon
Biological process: Energy metabolism
Effector: NADH
Regulator family: Rex
Regulator locus tag: lhv_0416
Regulog: Rex - Lactobacillaceae
